Gpx4 (MGI:MGI:104767)
Organism: Mus musculus
Type: Gene Ontology causal activity model

Annotated activities:
- Gpx4 has glutathione peroxidase activity; occurs in forebrain [direct assay: PMID 19890015]
- Gpx4 has glutathione peroxidase activity [sequence orthology: PMID 11344099]
- Gpx4 acts causally upstream of or within spermatogenesis [direct assay: PMID 11344099]
- Gpx4 acts causally upstream of or within chromatin organization [direct assay: PMID 11344099]
Other statements:
- Gpx4 (located in cytosol (part of forebrain)) [direct assay: PMID 19890015]
- Gpx4 (located in cytosol) [direct assay: PMID 12566075]
- Gpx4 (located in mitochondrial inner membrane) [high throughput direct assay: PMID 12865426]
- Gpx4 (located in mitochondrion (part of brain)) [high throughput direct assay: PMID 14651853]
- Gpx4 (located in mitochondrion (part of heart)) [high throughput direct assay: PMID 14651853]
- Gpx4 (located in mitochondrion (part of liver)) [high throughput direct assay: PMID 14651853]
- Gpx4 (located in mitochondrion (part of metanephros)) [high throughput direct assay: PMID 14651853]
- Gpx4 (located in mitochondrion) [direct assay: PMID 12566075]
- Gpx4 (located in nuclear envelope) [direct assay: PMID 12566075]
- Gpx4 (located in nucleus) [direct assay: PMID 11344099]